MNXR96599: CEPTC 18 0 18 1

Reaction: CDP-choline (MNXM1103046) + Dag hs 18 0 18 1 (MNXM146136) = CMP (MNXM1103302) + Pchol hs 18 0 18 1 (MNXM147582)
Not balanced or not checked.

The same reaction in each source database:
- BiGG CEPTC_18_0_18_1 (CEPTC 18 0 18 1): CMP C9H12N3O8P + H+ + Pchol hs 18 0 18 1[c] = CDPcholine C14H25N4O11P2 + Dag hs 18 0 18 1[c]
